Kinetic measurements of one enzymatic reaction
Oryza sativa: Acyltransferases (EC 2.3.1), AT4 (Q5JNT2). Source: Identification of grass-specific enzyme that acylates monolignols with p-coumarate (PMID 22267741).
  - forward direction; recombinant; pH 6; kcat 0.08 s^-1, concentration(Sinapyl alcohol) 0.001 M, Km(Acetyl-CoA) 0.000489 ± 5.6e-05 M, kcat/Km(Acetyl-CoA) 200 M^-1 s^-1, Vmax 1.683e-06 ± 6.4e-08 mol s^-1 g^-1, concentration(unknown compound) 0.001 mg/ml, concentration(Acetyl-CoA) 0.00025 to 0.0025 M

Reaction: Acetyl-CoA + Sinapyl alcohol <-> Coenzyme A + Sinapyl acetate (SABIO-RK)